Complex: Non-canonical polycomb repressive complex 1.3, RING1-RYBP-CKIIA1-A2 variant
Organism: Homo sapiens
Complex Portal accession: CPX-2285
Also called: ncPRC1.4 complex; Non-canonical PRC1 complex

Acts as a transcriptional activator. Lacks ubiquitin ligase activity potentially due to phosphorylation by casein kinase 2. The neuronal transcription factor AUTS2, recruits the EP300 transcriptional co-activator to promote gene activation.

Properties: The RING1 and PCGF component associate through extensive contacts between partially hydrophilic surfaces of their RING fingers, forming a heterodimeric RING ubiquitin ligase.

Gene Ontology: chromatin (GO:0000785); heterochromatin formation (GO:0031507); PRC1 complex (GO:0035102); positive regulation of DNA-templated transcription (GO:0045893)

Components:
- the complex Casein kinase II complex, CSNK2A1-CNSK2A2 variant (CPX-2437)
- RING1 (E3 ubiquitin-protein ligase RING1, UniProt Q06587)
- PCGF3 (Polycomb group RING finger protein 3, UniProt Q3KNV8)
- RYBP (RING1 and YY1-binding protein, UniProt Q8N488)
- AUTS2 (Autism susceptibility gene 2 protein, UniProt Q8WXX7)

All protein subunits: AUTS2, CSNK2A1, CSNK2A2, CSNK2B, PCGF3, RING1, RYBP
EC: 2.7.11.1
Rhea reactions: RHEA:17989, RHEA:46608
Evidence: biological system reconstruction evidence based on inference from background scientific knowledge used in manual assertion (ECO:0005547)
References: PMID 25519132, PMID 33202645, PMID 35431798, PMID 22325352